cyclopamine
Danio rerio, Comparative Toxicogenomics Database, MeSH C000541

Cyclopamine results in decreased expression of mRNA:
- actn3a, sst6.1, efemp2a, en1a, fbp2, fgf8b, fhl1a, foxa, foxb1a, foxd1, foxd5, foxf1, foxf2a, foxl1, hnmt, hspb11, hspb7, lamb2, mnx2a, myh7bb, myl10, myoz2b, nkx2.2a, nkx2-9, nkx3-2, nkx6-1, olig2, phox2a, pth1a, pth1b, sim2, six6a, six6b, smpx, smyhc1, sst2, sulf2b, tcap, tm6sf2b, tnnc1b, tnni4b.2, trh, vegfaa (PMID 22265815)
- ptch2 (PMID 16580747)

Cyclopamine results in increased expression of mRNA:
- lim2.2 (PMID 22265815)
